Transcription Factor - Target Gene NR3C1 FGR
Organism: Homo sapiens
Type: Gene Ontology causal activity model
in this model the acetyl transferase activity is not added because there was no significant change in acetylation of H3K27
Gene products: FGR, NR3C1

Activities:
1. DNA-binding transcription activator activity, RNA polymerase II-specific, enabled by NR3C1 [evidence: PMID 30809020]
   input: FGR [PMID 30809020]
   occurs in: chromatin [PMID 30809020]; monocyte [PMID 30809020]
   part of: positive regulation of transcription by RNA polymerase II [PMID 30809020]